Organism: Francisella tularensis subsp. holarctica (strain OSU18)

Sub-pathway: biotin from 7,8-diaminononanoate
Step 1 of 2: ATP-dependent dethiobiotin synthetase BioD, gene bioD (FTH_1248), UniProt Q0BLD2, EC 6.3.3.3
  (7R,8S)-7,8-diammoniononanoate + CO2 + ATP = (4R,5S)-dethiobiotin + ADP + phosphate + 3 H(+) [RHEA:15805]
  Cofactors: Mg(2+)
  Location: Cytoplasm
  Evidence for the pathway: by sequence model
Step 2 of 2: Biotin synthase, gene bioB (FTH_1245), UniProt Q0BLD5, EC 2.8.1.6
  (4R,5S)-dethiobiotin + (sulfur carrier)-SH + 2 reduced [2Fe-2S]-[ferredoxin] + 2 S-adenosyl-L-methionine = (sulfur carrier)-H + biotin + 2 5'-deoxyadenosine + 2 L-methionine + 2 oxidized [2Fe-2S]-[ferredoxin] [RHEA:22060]
  Cofactors: [4Fe-4S] cluster, [2Fe-2S] cluster
  Evidence for the pathway: by sequence model

Pathway: biotin biosynthesis (cofactor biosynthesis) in Francisella tularensis subsp. holarctica (strain OSU18).
